Organism: Shigella flexneri serotype 5b (strain 8401)

Member: N-acetylmuramic acid 6-phosphate etherase, gene murQ (SFV_2481), UniProt Q0T280, EC 4.2.1.126
  N-acetyl-D-muramate 6-phosphate + H2O = N-acetyl-D-glucosamine 6-phosphate + (R)-lactate [RHEA:26410]
  Evidence for the pathway: by sequence model
Regulator: HTH-type transcriptional regulator MurR, gene murR (SFV_2480), UniProt Q0T281
  Function: Represses the expression of the murPQ operon involved in the uptake and degradation of N-acetylmuramic acid (MurNAc). Binds to two adjacent inverted repeats within the operator region. MurNAc 6-phosphate, the substrate of MurQ, is the specific inducer that weakens binding of MurR to the operator.

Pathway: N-acetylmuramate degradation (amino-sugar metabolism) in Shigella flexneri serotype 5b (strain 8401).
